pathway: Drug metabolism - other enzymes

ModelSEED model template for Gram-positive bacteria, version 7. Each reaction is followed by the functional roles that bring it into a model.

S-Adenosyl-L-methionine + Thiopurine <=> S-Adenosyl-homocysteine + H+ + Thiopurine S-methylether (rxn02629; conditional)
2 H2O + 2 O2 + Mercaptopurine => 2 H2O2 + 6-Thiourate (rxn11763; conditional)
PRPP + Mercaptopurine => PPi + 6-Thioinosine 5'-monophosphate (rxn11765; conditional)
S-Adenosyl-L-methionine + 6-Thioinosine 5'-monophosphate <=> S-Adenosyl-homocysteine + H+ + 6-Methylthioinosine-5'-monophosphate (rxn11767; conditional)
PRPP + 6-Methylmercaptopurine => PPi + 6-Methylthioinosine-5'-monophosphate (rxn11766; conditional)
PRPP + Thioguanine => PPi + 6-Thioguanosine monophosphate (rxn11773; conditional)
S-Adenosyl-L-methionine + 6-Thioguanosine monophosphate <=> S-Adenosyl-homocysteine + H+ + 6-Methylthioguanosine monophosphate (rxn11774; conditional)
H2O + Capecitabine => CO2 + 5'-Deoxy-5-fluorocytidine + 1-Pentanol (rxn12023; conditional)
H2O + H+ + 5'-Deoxy-5-fluorocytidine <=> NH3 + Doxifluridine (rxn11749; conditional)
Phosphate + H+ + Doxifluridine <=> 5-FU + 5-Deoxyribose-1-phosphate (rxn11750; conditional)
NADPH + H+ + 5-FU <=> NADP + 5-Fluorodihydrouracil (rxn11754; conditional)
H2O + 5-Fluorodihydrouracil <=> H+ + 2-Fluoro-3-ureidopropionic acid (rxn11755; conditional)
H2O + 2 H+ + 2-Fluoro-3-ureidopropionic acid => CO2 + NH3 + alpha-Fluoro-beta-alanine (rxn11756; conditional)
H2O + Irinotecan <=> H+ + SN-38 + 1,4'-Bipiperidine-1'-carboxylic acid (rxn12028; conditional)
UDPglucuronate + SN-38 <=> UDP + SN-38G (rxn11787; conditional)
H2O + NPC <=> H+ + SN-38 + 4-Amino-1-piperidinecarboxylic acid (rxn12030; conditional)
H2O + SN-38G <=> Glucuronate + SN-38 (rxn11788; conditional)
Ribose 1-phosphate + 5-FU => Phosphate + 5-Fluorouridine (rxn11757; conditional)
ATP + 5-Fluorouridine => ADP + 5-Fluorouridine monophosphate (rxn11760; conditional)
deoxyribose-1-phosphate + 5-FU => Phosphate + Floxuridine (rxn11758; conditional)
ATP + Floxuridine => ADP + 5-Fluorodeoxyuridine monophosphate (rxn11761; conditional)
PRPP + 5-FU => PPi + 5-Fluorouridine monophosphate (rxn11759; conditional)
H2O + NAD + 6-Thioinosine 5'-monophosphate <=> NADH + H+ + 6-Thioxanthine 5'-monophosphate (rxn11768; conditional)
H2O + ATP + L-Glutamine + 6-Thioxanthine 5'-monophosphate => PPi + AMP + L-Glutamate + 3 H+ + 6-Thioguanosine monophosphate (rxn11772; conditional)
H2O + 6-Thioinosine-5'-triphosphate => PPi + H+ + 6-Thioinosine 5'-monophosphate (rxn11771; conditional)
ATP + 6-Thioinosine 5'-monophosphate => ADP + 6-Thioinosine-5'-diphosphate (rxn12025; conditional)
ATP + 6-Thioinosine-5'-diphosphate => ADP + 6-Thioinosine-5'-triphosphate (rxn12026; conditional)
Acetyl-CoA + Isoniazid => CoA + N-Acetylisoniazid (rxn11776; conditional)
H2O + N-Acetylisoniazid <=> H+ + Isonicotinic acid + Acetylhydrazine (rxn11777; conditional)
Acetyl-CoA + Acetylhydrazine => CoA + Diacetylhydrazine (rxn11778; conditional)
H2O + Isoniazid <=> Hydrazine + Isonicotinic acid (rxn11779; gapfilling)
Pyruvate + Isoniazid <=> H2O + Isoniazid pyruvate (rxn11781; gapfilling)
Glycine + Isonicotinic acid <=> H2O + Isonicotinylglycine (rxn11780; gapfilling)
2-Oxoglutarate + Isoniazid <=> H2O + Isoniazid alpha-ketoglutaric acid (rxn11782; gapfilling)